demycosaminyl-candicidin D (cpd33270) in ModelSEED biochemistry

formula C53H72NO15, charge -1, mass 963.149; SMILES CC1C=CC=CC=CC=CC=CC=CC=CC(O)CC2OC(O)(CC(O)CC(O)CC(O)CC(=O)CCCC(=O)CC(=O)OC1C(C)CC(C)C(O)CC(=O)c1ccc(N)cc1)CC(O)C2C(=O)[O-]; InChIKey GYOIPHVRAVLBPP-WTLIXQLZSA-M

Synonyms: demycosaminyl-candicidin III

MetaCyc CPD-17207

Formed in:
- O2 + Donor-H2 + 18-carboxy candicinolide <=> H2O + Acceptor + demycosaminyl-candicidin D (rxn40840)
Consumed in:
- demycosaminyl-candicidin D + GDP-mycosamine <=> GDP + H+ + FR-008-III (rxn42549)